Organism: Staphylococcus saprophyticus subsp. saprophyticus (strain ATCC 15305 / DSM 20229 / NCIMB 8711 / NCTC 7292 / S-41)

Member: UTP--glucose-1-phosphate uridylyltransferase 1, gene gtaB1 (SSP0059), UniProt Q4A122, EC 2.7.7.9
  alpha-D-glucose 1-phosphate + UTP + H(+) = UDP-alpha-D-glucose + diphosphate [RHEA:19889]
Member: UTP--glucose-1-phosphate uridylyltransferase 2, gene gtaB2 (SSP2021), UniProt Q49VP4, EC 2.7.7.9
  alpha-D-glucose 1-phosphate + UTP + H(+) = UDP-alpha-D-glucose + diphosphate [RHEA:19889]
Member: Phosphoglucomutase, gene pgcA (SSP1737), UniProt Q49WH7, EC 5.4.2.2
  alpha-D-glucose 1-phosphate = alpha-D-glucose 6-phosphate [RHEA:23536]
  Cofactors: Mg(2+)
  Function: Catalyzes the interconversion between glucose-6-phosphate and alpha-glucose-1-phosphate. This is the first step in the biosynthesis of diglucosyl-diacylglycerol (Glc2-DAG), i.e. a glycolipid found in the membrane, which is also used as a membrane anchor for lipoteichoic acid (LTA) (By similarity).
Member: Processive diacylglycerol beta-glucosyltransferase, gene ugtP (SSP1768), UniProt Q49WE6, EC 2.4.1.315
  a 1,2-diacyl-3-O-(beta-D-glucopyranosyl)-sn-glycerol + UDP-alpha-D-glucose = a 1,2-diacyl-3-O-(beta-D-Glc-(1->6)-beta-D-Glc)-sn-glycerol + UDP + H(+) [RHEA:39031]
  a 1,2-diacyl-sn-glycerol + UDP-alpha-D-glucose = a 1,2-diacyl-3-O-(beta-D-glucopyranosyl)-sn-glycerol + UDP + H(+) [RHEA:17285]
  Location: Cell membrane
  Function: Processive glucosyltransferase involved in the biosynthesis of both the bilayer- and non-bilayer-forming membrane glucolipids. Is able to successively transfer two glucosyl residues to diacylglycerol (DAG), thereby catalyzing the formation of beta-monoglucosyl-DAG (3-O-(beta-D-glucopyranosyl)-1,2-diacyl-sn-glycerol) and beta-diglucosyl-DAG (3-O-(beta-D-glucopyranosyl-beta-(1->6)-D-glucopyranosyl)-1,2-diacyl-sn-glycerol). Beta-diglucosyl-DAG is the predominant glycolipid found in Bacillales and is also used as a membrane anchor for lipoteichoic acid (LTA).
  Evidence for the pathway: by sequence model

Pathway: diglucosyl-diacylglycerol biosynthesis (glycolipid metabolism) in Staphylococcus saprophyticus subsp. saprophyticus (strain ATCC 15305 / DSM 20229 / NCIMB 8711 / NCTC 7292 / S-41).
